Metformin redistributes the intracellular oxygen
Hypoxia in Diabetic Kidneys. Yumi Takiyama, et al. Biomed Res Int. 2014;2014:837421. PMC4094876, F1

Metformin redistributes the intracellular oxygen. Metformin inhibits oxygen consumption and ATP production by inhibiting mitochondrial complex I. Subsequently, intracellular oxygen redistribution supplies oxygen for prolyl hydroxylase, which promotes the degradation of HIF-1α in the proteasome. ATP depletion caused by mitochondrial inhibition activates AMPK, which is a downstream signaling pathway of mitochondrial respiratory chain [].

Text mining of the figure suggests these Homo sapiens genes: HIF1A, PDC, ATP8A2, VHL, ATIC
